Organism: Drosophila melanogaster

Components:
na (UniProt A8JUW5)
unc79 (UniProt E1JIP9)
unc80 (Protein unc-80 homolog, UniProt Q9VB11)

Evidence: physical interaction evidence used in manual assertion (ECO:0000353); intact:EBI-52361721
References: PMID 38264332, PMID 24223770

Complex: Sodium leak channel complex
Complex Portal accession: CPX-9062
Also called: Sodium leak channel complex; Narrow abdomen sodium channel complex

Voltage-gated ion channel responsible for the depolarizing sodium (Na+) leak currents that determine resting Na(+) permeability and control neuronal excitability. Functions downstream of the molecular circadian clock in pacemaker neurons to promote behavioral rhythmicity.

Gene Ontology: monoatomic cation channel activity (GO:0005261); cation channel complex (GO:0034703); locomotor rhythm (GO:0045475); monoatomic cation transport (GO:0006812)